Integration between plasmodesmal regulation and various cellular signalling pathways
Plasmodesmata in integrated cell signalling: insights from development and environmental signals and stresses. Ross Sager, et al. J Exp Bot. 2014 Dec;65(22):6337-6358. PMC4303807, F5

Integration between plasmodesmal regulation and various cellular signalling pathways. SA (top right): Activation of the SA-dependent defence pathway mediated by signalling components, including EDS1, ICS1, and NPR1, induces plasmodesmal closure through induction of PDLP5. PDLP5 localizes to plasmodesmata and stimulates specific callose synthases by a yet-unknown mechanism to enhance callose deposition, which in turn restricts plasmodesmal permeability. This response regulates SA biosynthesis through positive feedback, further boosting innate immunity of the plant. GA (bottom right): GA3 induced by dormancy-releasing chilling triggers lipid bodies containing a specific set of GH17 β-1,3-glucanases (BGLs) to be targeted to PD in the vasculature, where they degrade the dormancy callose in the sieve pores. Chilling also up-regulates the expression of the mobile protein FT, which moves through the newly opened sieve pores and into the SAM, priming it for full dormancy-breakage and bud burst. Warming temperatures lead to GA4 accumulation, which in combination with newly opened SAM plasmodesmata may facilitate movement of CENL1 from the rib meristem, further establishing bud burst and stem elongation; the intercellular spread of CENL1 has not yet been confirmed. ROS (top left): Changes in the redox status of mitochondria and chloroplasts leads to plasmodesmal modulation. Up- or down-regulation of ROS accumulation in the mitochondria (ise1) or chloroplasts (ise2), respectively, increases the plasmodesmal SEL (black dashed cell wall outline), whereas ROS accumulation in the chloroplasts (gat1) restricts plasmodesmata through callose hyperaccumulation (grey dashed cell wall outline). A rise in ROS level may also affect plasmodesmal complexity through activation of cell wall hydrolysing (CWH) enzymes. Peroxidase associated with plasmodesmata may alter local redox state, which in turn may also increase plasmodesmal complexity, or activate callose accumulation. Trx-h9 moving cell to cell may counteract ROS production in the neighbouring cells through antioxidant activity. Potential crosstalk between SA- and ROS-induced plasmodesmal closure is indicated by a dashed double headed arrow. Ca2+ (bottom left): Calcium influx rapidly alters plasmodesmal permeability in a callose-independent manner. Calcium-responsive proteins associated with plasmodesmata, including centrin and acto-myosin, are speculated to play a role in rapid plasmodesmal closure, whereas the calcium-sequestering calreticulin may offset the plasmodesmal response (dashed arrows).
